Pathway figure: Pathway to hypoxia and adverse events following a failed airway
Paper: All India Difficult Airway Association 2025 Guidelines for the management of unanticipated difficult airway in adults under general anaesthesia. Sheila N. Myatra, et al. Indian J Anaesth. 2025 Nov;69(11). PMC12643155, F1

Caption: Pathway to hypoxia and adverse events following a failed airway. Points 1, 2, and 3 represent potential time points at which one may consider emergency cricothyroidotomy. Reference: Adapted from Indian J Anaesth. 2020;64 (4):275-279
